Caption: A scheme showing the role of different signaling pathways in mediating the effect of low K intake on ROMK and BK channels in the CCD. The circle with x indicates the inhibition of a particular signaling pathway
Paper: Regulation of potassium (K) handling in the renal collecting duct. Wen-Hui Wang, et al. Pflugers Arch. ;458(1):157-168. PMC2730119, Fig. 6
Pathway figure: Scheme showing the role of different signaling pathways in mediating the effect of low K intake on ROMK and BK channels in the CCD
